Pathway: tetrahydrofolate interconversion
Organism: Bifidobacterium longum (strain NCC 2705)

Class: One-carbon metabolism

Member: Formate--tetrahydrofolate ligase, gene fhs (BL0478), UniProt Q8G700, EC 6.3.4.3
  (6S)-5,6,7,8-tetrahydrofolate + formate + ATP = (6R)-10-formyltetrahydrofolate + ADP + phosphate [RHEA:20221]
Member: Bifunctional protein FolD, gene folD (BL0993), UniProt Q8G5L6, EC 1.5.1.5, 3.5.4.9
  (6R)-5,10-methylene-5,6,7,8-tetrahydrofolate + NADP(+) = (6R)-5,10-methenyltetrahydrofolate + NADPH [RHEA:22812]
  (6R)-5,10-methenyltetrahydrofolate + H2O = (6R)-10-formyltetrahydrofolate + H(+) [RHEA:23700]
  Function: Catalyzes the oxidation of 5,10-methylenetetrahydrofolate to 5,10-methenyltetrahydrofolate and then the hydrolysis of 5,10-methenyltetrahydrofolate to 10-formyltetrahydrofolate.
  Evidence for the pathway: by sequence model
